A drug

Properties:
* Formula: C17H20N2O5S
* Exact mass: 364.1093
* Mol weight: 364.42

Efficacy:
* Diuretic, Na-K-Cl cotransporter inhibitor

Diseases:
* Nephrotic syndrome

Targets:
* SLC12A1 (NKCC2)
* SLC12A2 (NKCC1)
* SLC12A4

Metabolism:
* Transporter: SLC22A8

Class:
* Cardiovascular agent
* DG01690  Sulfonamide diuretic
* DG01746  Piretanide type diuretic
* DG01748  Loop diuretic
* DG01746  Piretanide type diuretic
* Transporter substrate
* DG02860  SLC22A8 substrate

The drug described above: Bumetanide (JP19/USP/INN)
KEGG drug D00247
Also called: Bumex (TN)

Products:
* BUMETANIDE (A-S Medication Solutions), BUMETANIDE (A-S Medication Solutions), BUMETANIDE (A-S Medication Solutions), BUMETANIDE (A-S Medication Solutions), BUMETANIDE (A-S Medication Solutions), BUMETANIDE (A-S Medication Solutions), BUMETANIDE (A-S Medication Solutions), BUMETANIDE (A-S Medication Solutions), BUMETANIDE (A-S Medication Solutions), BUMETANIDE (A-S Medication Solutions), BUMETANIDE (A-S Medication Solutions), BUMETANIDE (A-S Medication Solutions), BUMETANIDE (A-S Medication Solutions), BUMETANIDE (Advagen Pharma Limited), BUMETANIDE (American Health Packaging), BUMETANIDE (Amneal Pharmaceuticals NY LLC), BUMETANIDE (Anthea Pharma Private Limited), BUMETANIDE (Aphena Pharma Solutions - Tennessee), BUMETANIDE (AvPAK), BUMETANIDE (Bryant Ranch Prepack), BUMETANIDE (Bryant Ranch Prepack), BUMETANIDE (Bryant Ranch Prepack), BUMETANIDE (Bryant Ranch Prepack), BUMETANIDE (Bryant Ranch Prepack), BUMETANIDE (Bryant Ranch Prepack), BUMETANIDE (Bryant Ranch Prepack), BUMETANIDE (Bryant Ranch Prepack), BUMETANIDE (Bryant Ranch Prepack), BUMETANIDE (Bryant Ranch Prepack), BUMETANIDE (Bryant Ranch Prepack), BUMETANIDE (Camber Pharmaceuticals), BUMETANIDE (Cardinal Health 107), BUMETANIDE (Cardinal Health 107), BUMETANIDE (Cardinal Health 107), BUMETANIDE (Civica), BUMETANIDE (Edenbridge Pharmaceuticals LLC.), BUMETANIDE (Exelan Pharmaceuticals), BUMETANIDE (First Nation Group), BUMETANIDE (Fresenius Kabi USA), BUMETANIDE (GLENMARK PHARMACEUTICALS), BUMETANIDE (Gland Pharma Limited), BUMETANIDE (HF Acquisition Co LLC), BUMETANIDE (Heritage Pharmaceuticals Inc. d/b/a Avet Pharmaceuticals), BUMETANIDE (Hikma Pharmaceuticals USA), BUMETANIDE (Hikma Pharmaceuticals USA), BUMETANIDE (Lifestar Pharma LLC), BUMETANIDE (Lupin Pharmaceuticals), BUMETANIDE (Major Pharmaceuticals), BUMETANIDE (Mullan Pharmaceutical), BUMETANIDE (NCS HealthCare of KY), BUMETANIDE (NorthStar Rx), BUMETANIDE (Novadoz Pharmaceuticals LLC), BUMETANIDE (Novadoz Pharmaceuticals LLC), BUMETANIDE (Proficient Rx LP), BUMETANIDE (Proficient Rx LP), BUMETANIDE (Proficient Rx LP), BUMETANIDE (Qilu Pharmaceutical), BUMETANIDE (REMEDYREPACK), BUMETANIDE (REMEDYREPACK), BUMETANIDE (REMEDYREPACK), BUMETANIDE (Rising Pharma Holdings), BUMETANIDE (Sagent Pharmaceuticals), BUMETANIDE (Sandoz), BUMETANIDE (Solco Healthcare LLC), BUMETANIDE (Sun Pharmaceutical Industries), BUMETANIDE (Upsher-Smith Laboratories), BUMETANIDE (Zydus Lifesciences Limited), BUMETANIDE (Zydus Pharmaceuticals (USA))

Classification:
* Anatomical Therapeutic Chemical (ATC) classification > C CARDIOVASCULAR SYSTEM > C03 DIURETICS > C03C HIGH-CEILING DIURETICS > C03CA Sulfonamides, plain > C03CA02 Bumetanide
* USP drug classification > Cardiovascular Agents > Diuretics, Loop > Bumetanide
* Drug groups > Cardiovascular agent > DG01690  Sulfonamide diuretic > DG01746  Piretanide type diuretic
* Drug groups > Cardiovascular agent > DG01748  Loop diuretic > DG01746  Piretanide type diuretic
* Drug groups > Transporter substrate > DG02860  SLC22A8 substrate
* Target-based classification of drugs > Transporters > Solute carrier family > SLC12 > SLC12A1 (NKCC2)
* Target-based classification of drugs > Transporters > Solute carrier family > SLC12 > SLC12A2 (NKCC1)
* Target-based classification of drugs > Transporters > Solute carrier family > SLC12 > SLC12A4
* Drugs listed in the Japanese Pharmacopoeia > Chemicals
* Drug metabolizing enzymes and transporters [br08309.html] > Drug transporters

Comment:
* Loop diuretic
* Sulfonamide derivative
* ATC code: C03CA02
* Product: D00247<US>

Cross-references:
* CAS: 28395-03-1
* PubChem: 7847313
* ChEBI: 3213
* PDB-CCD: 82U[PDBj]
* LigandBox: D00247
* J-GLOBAL: J3.168B
